Daidzein (cpd07097) in ModelSEED biochemistry

formula C15H9O4, charge -1, mass 254.0; SMILES O=c1c(-c2ccc(O)cc2)coc2cc([O-])ccc12; InChIKey ZQSIJRDFPHDXIC-UHFFFAOYSA-M

Synonyms: 3-(4-hydroxyphenyl)-4-oxo-4H-chromen-7-olate; 7,4'-dihydroxyisoflavone

KEGG C10208; MetaCyc DAIDZEIN; ChEBI 77764

Formed in:
- Naringenin => H2O + H+ + Daidzein (rxn04407)
- Liquiritigenin => 3 H+ + Daidzein (rxn04409)
- 2,7,4'-Trihydroxyisoflavanone => H2O + H+ + Daidzein (rxn05065, EC 4.2.1.105)
- Anhydroglycinol => H+ + Daidzein (rxn07539)
- H2O + Daidzin <=> H+ + beta-D-Glucose + Daidzein (rxn23867)
- Daidzein [inside] <=> Daidzein [outside] (rxn32057)
- H2O + Daidzin <=> D-Glucose + H+ + Daidzein (rxn41390)
- 3''-dehydropuerarin <=> Daidzein + (2R,3R)-3,5-dihydroxy-2-(hydroxymethyl)-2,3-dihydropyran-4-one (rxn57042)
- NADP + (R)-dihydrodaidzein <=> NADPH + 2 H+ + Daidzein (rxn59468)
Consumed in:
- S-Adenosyl-L-methionine + Daidzein <=> S-Adenosyl-homocysteine + H+ + Formononetin (rxn04419, EC 2.1.1.212, 2.1.1.46)
- NADPH + O2 + H+ + Daidzein => H2O + NADP + 2'-Hydroxydaidzein (rxn04458, EC 1.14.13.89)
- UDP-glucose + Daidzein <=> UDP + Daidzin (rxn07534, EC 2.4.1.170)
- S-Adenosyl-L-methionine + Daidzein <=> S-Adenosyl-homocysteine + Isoformononetin (rxn07538, EC 2.1.1.150)
- NADPH + 2 H+ + Daidzein <=> NADP + (S)-4',7-dihydroxyisoflavanone (rxn22013, EC 1.3.1.-)
- Daidzein + UDP-GLUCOSE <=> UDP + Daidzin (rxn23863, EC 2.4.1.170)
- O2 + Daidzein + Reduced flavin <=> H2O + Flavin (rxn43745)
- O2 + Daidzein + reduced [NADPH--hemoprotein reductase] <=> H2O + H+ + 2'-Hydroxydaidzein + oxidized [NADPH--hemoprotein reductase] (rxn53447)